breast cancer
Mus musculus, PhosphoSitePlus disease-associated sites

Proteins with increased modification (1):
- Ncoa3 (nuclear receptor coactivator 3): Y1331-p increased; PMID 18765637

Proteins with other changes (1):
- Mdm2 (MDM2 proto-oncogene): S183-p ; S163-p ; PMID 20841468
